Curated chemical-gene interactions, Comparative Toxicogenomics Database
Organism: Mus musculus

Interactions in context:
- IDH2 protein mutant form results in increased abundance of the compound (PMID 27469509)
- Triazines inhibits the reaction [IDH2 protein mutant form results in increased abundance of the compound] (PMID 27469509)

Effects on cell and tissue processes:
- NFE2L2 protein affects the reaction [[sodium arsenite results in increased carbohydrate metabolic process] which results in increased abundance of the compound], in Liver (PMID 33933676)
- [sodium arsenite results in increased carbohydrate metabolic process] which results in increased abundance of the compound, in Liver (PMID 33933676)
- SQSTM1 protein affects the reaction [[sodium arsenite results in increased carbohydrate metabolic process] which results in increased abundance of the compound], in Liver (PMID 33933676)
- [Doxorubicin affects glycerol-3-phosphate metabolic process] which results in decreased abundance of the compound, in Heart (PMID 36100043)

Compound: Dihydroxyacetone Phosphate (MeSH D004099)
